Distribution of key targets in the two main pathways
Exploring the potential pharmacological mechanism of aripiprazole against hyperprolactinemia based on network pharmacology and molecular docking. Lei Yang, et al. Schizophrenia (Heidelb). 2024;10(1). PMC11544107, F4

A Distribution of key targets within the neuroactive ligand-receptor interaction pathway. B Distribution of key targets within the serotonergic synapse

Possible Homo sapiens genes, matched automatically to the figure's text: SELE, CALCR, ADM, ABRA, AVP, PTAFR, CRH, POMC, CTSG, MLN, GIP, GIPR, NMU, NPFF, PMCH, NPS, NPSR1, FSHR, GHRH, AGT, NPY, LHCGR, APELA, APLN, LPA, PTH, NPB, NTS, BRS3, GRP, SPR, SCT, SCTR, KNG1, TSPO, C3, HCRT, CSH1, GHR, OXT, SON, THRA, CORT, CCK, EDNRA, LEP, GAL, GALR1, SPX, TAC1, CYC1, HT, AR, DAO, PROC
